iPC815: Unassigned
Organism: Yersinia pestis CO92
18 reactions and 24 genes.

reaction | equation | compartment | EC | gene rule | PMID
ACONMT: Trans-aconitate methyltransferase | Trans-Aconitate + S-Adenosyl-L-methionine -> E-3-carboxy-2-pentenedioate 6-methyl ester + S-Adenosyl-L-homocysteine | cytosol | 2.1.1.144 | tam | -
ALPATE160pp: Apolipoprotein N-acyltransferase (phosphatidylethanolamine, periplasm) | Applipoprotein + Phosphatidylethanolamine (dihexadecanoyl, n-C16:0) -> 2-Acyl-sn-glycero-3-phosphoethanolamine (n-C16:0) + Lipoprotein | periplasm | - | lnt and YPO_RS12980 | -
ALPATG160pp: Apolipoprotein N-acyltransferase (phosphatidylglycerol, periplasm) | Applipoprotein + Phosphatidylglycerol (dihexadecanoyl, n-C16:0) -> 2-Acyl-sn-glycero-3-phosphoglycerol (n-C16:0) + Lipoprotein | periplasm | - | lnt and YPO_RS12980 | -
BETALDHx: Betaine-aldehyde dehydrogenase | Betaine aldehyde + H2O + Nicotinamide adenine dinucleotide -> Glycine betaine + 2 H+ + Nicotinamide adenine dinucleotide - reduced | cytosol | 1.2.1.8 | betB | -
BETALDHy: Betaine-aldehyde dehydrogenase | Betaine aldehyde + H2O + Nicotinamide adenine dinucleotide phosphate -> Glycine betaine + 2 H+ + Nicotinamide adenine dinucleotide phosphate - reduced | cytosol | 1.2.1.8 | betB | -
CAT: Catalase | 2 Hydrogen peroxide -> 2 H2O + O2 | cytosol | 1.11.1.21, 1.11.1.6 | katA or katG | -
CYANST: Cyanide sulfurtransferase | Hydrogen cyanide + Thiosulfate -> H+ + Sulfite + Thiocyanate | cytosol | 2.8.1.1 | glpE | -
FLDR: Flavodoxin reductase (NADPH) | Flavodoxin (oxidized) - obsolete + H+ + Nicotinamide adenine dinucleotide phosphate - reduced -> Flavodoxin (reduced) - obsolete + Nicotinamide adenine dinucleotide phosphate | cytosol | 1.19.1.1 | (fldA and fpr) or (fldB and fpr) | -
DSBAO1: DsbA protein reoxidation reaction (aerobic) | Periplasmic protein disulfide isomerase I (reduced) [periplasm] + Ubiquinone-8 [cytosol] -> Periplasmic protein disulfide isomerase I (oxidized) [periplasm] + Ubiquinol-8 [cytosol] | several | - | dsbA and dsbB | -
DSBAO2: DsbA protein reoxidation reaction (anaerobic) | Periplasmic protein disulfide isomerase I (reduced) [periplasm] + Menaquinone 8 [cytosol] -> Periplasmic protein disulfide isomerase I (oxidized) [periplasm] + Menaquinol 8 [cytosol] | several | - | dsbA and dsbB | -
DSBCGT: DsbC:glutathione thiotransferase | Protein disulfide isomerase II (oxidized) + 2 Reduced glutathione -> Protein disulfide isomerase II (reduced) + Oxidized glutathione | periplasm | - | dsbC | -
DSBDR: DsbD reductase | Fused thiol:disulfide interchange protein (oxidized) + Reduced thioredoxin -> Fused thiol:disulfide interchange protein (reduced) + Oxidized thioredoxin | cytosol | - | (YPO_RS02725 and trxA) or (YPO_RS02725 and trxC) | -
HCO3E: HCO3 equilibration reaction | CO2 + H2O <-> H+ + Bicarbonate | cytosol | 4.2.1.1 | can | -
GRXR: Glutaredoxin reductase | Glutaredoxin (oxidized) + 2 Reduced glutathione -> Glutaredoxin (reduced) + Oxidized glutathione | cytosol | 1.8.4.2 | grxC or YPO_RS07615 or YPO_RS12910 | -
SELNPS: Selenophosphate synthase | ATP + H2O + Selenide -> AMP + Phosphate + Selenophosphate | cytosol | 2.7.9.3 | selD | -
THIORDXi: Hydrogen peroxide reductase (thioredoxin) | Hydrogen peroxide + Reduced thioredoxin -> 2 H2O + Oxidized thioredoxin | cytosol | 1.11.1.15, 1.11.1.16 | (bcp and trxC) or (bcp and trxA) | -
SPODM: Superoxide dismutase | 2 H+ + 2 Superoxide anion -> Hydrogen peroxide + O2 | cytosol | 1.15.1.1 | sodA | -
SPODMpp: Superoxide dismutase | 2 H+ + 2 Superoxide anion -> Hydrogen peroxide + O2 | periplasm | 1.15.1.1 | sodC | -

Genes: tam, lnt, YPO_RS12980, betB, katA, katG, glpE, fldA, fpr, fldB, dsbA, dsbB, dsbC, YPO_RS02725, trxA, trxC, can, grxC, YPO_RS07615, YPO_RS12910, selD, bcp, sodA, sodC